Known function of organelles in ferroptosis
The epigenetic regulators and metabolic changes in ferroptosis-associated cancer progression. Yuqing Wu, et al. Mol Cancer. 2020;19:39. PMC7045519, Fig. 1

Known function of organelles in ferroptosis. In the mitochondrion, glutamine is oxidatively phosphorylated, contributing to ROS production. The ER stress response is mediated by the PERK-eIF2α-ATF4 pathway involved in GPX4 degradation, ultimately, inhibiting oxidative injury. In the lysosome, STAT3-mediated cathepsin B expression is required for ferroptosis via the MEK-ERK pathway. Meanwhile, chaperone-mediated autophagy (CMA) regulated by HSP90, CDDO, HSC70 and Lamp-2a promotes the degradation of GPX4. In the Golgi apparatus, Golgi-disrupting compounds enable inhibition of ARF1, an inhibitor of GSH and ACSL4, and activator of SLC7A11, leading to increased ROS

Text mining of the figure suggests these Homo sapiens genes: RIPK1, STAT3, GCA, SLC7A11, ATF4, ACSL4, GPX4, ARF1, CHAC1
